MNXR122841: germacradienol lyase

Reaction: (1E,4S,5E,7R)-germacra-1(10),5-dien-11-ol = (1S,4aS)-1,4a-dimethyl-1,2,3,4,4a,5,6,8a-octahydronaphthalene + acetone
Mass and charge balanced.
EC numbers: 4.1.99.16 (geosmin synthase)

The same reaction in each source database:
- MetaCyc RXN-9475 (germacradienol lyase): (1E,4S,5E,7R)-germacra-1(10),5-dien-11-ol => (8S,9S,10S)-8,10-dimethyl-1-octalin + acetone
- Rhea 30459: (1E,4S,5E,7R)-germacra-1(10),5-dien-11-ol = (1S,4aS)-1,4a-dimethyl-1,2,3,4,4a,5,6,8a-octahydronaphthalene + acetone
- ModelSEED rxn25599 (germacradienol lyase; RXN-9475.c): Germacradienol = Acetone + (1S,4aS,8aS)-1,4a-dimethyl-1,2,3,4,4a,5,6,8a-octahydronaphthalene
